6-Thioxanthine 5'-monophosphate (cpd16422) in ModelSEED biochemistry

formula C10H11N4O8PS, charge -2, mass 379.0; SMILES O=c1[nH]c(=S)c2ncn([C@@H]3O[C@H](COP(=O)([O-])[O-])[C@@H](O)[C@H]3O)c2[nH]1; InChIKey WMRIOGFRJLQENF-UUOKFMHZSA-L

KEGG C16618; BiGG 6txan5mp

Formed in:
- H2O + NAD + 6-Thioinosine 5'-monophosphate <=> NADH + 6-Thioxanthine 5'-monophosphate (rxn11768, EC 1.1.1.205)
Consumed in:
- H2O + ATP + L-Glutamine + 6-Thioxanthine 5'-monophosphate => PPi + AMP + L-Glutamate + 2 H+ + 6-Thioguanosine monophosphate (rxn11772, EC 6.3.5.2)